Regulon: NNF2 regulon
Organism: Saccharomyces cerevisiae S288c
Source: YEASTRACT+
Targets: 300 genes: 0 with DNA binding evidence, 300 with expression evidence, 0 with both
Sign: positive means that the factor raises the gene's expression
Systematic name: YGR089W
Product: Nnf2p

Microarray analysis - WT vs TF Deletion (indirect evidence; Reimand 2010, PMID 20385592). Strain BY4741; S288C; R1158. Condition: Standard YPD conditions Dataset ewxtracted from The Longhorn Array Database (LAD). Transcription factor gene deletion. Genes negatively regulated (223):
PHO5, YBR096W, ATG42, IFA38, GDT1, FTH1, ERV15, VVS1, ALG7, SSH1, YBR287W, COS2, YCL041C, ATG22, BIK1, HSP30, ELO2, PER1, PTC6, VCX1, YET3, SLC1, TSC13, PST1, TVP15,
DPP1, OMS1, STE14, CAB1, SIT1, VMA3, YEA4, CHO1, FCY21, GET2, FTR1, COS4, VRG4, YGL199C, YIP4, HNM1, ERG4, ERG25, VOA1, TPO2, YGR139W, YGR259C, TNA1, BGL2, ERV29,
COS8, YHL017W, DUR3, LAG1, VMA16, NSG1, ARO9, SVP26, EGD2, PHO12, AVT7, FLO11, SEC11, NRE1, YIR043C, ELO1, YJL193W, LCB3, PHO86, PHS1, SYS1, AVT1, YJR015W, VPS55, STE24,
ILM1, YJR124C, DAN1, EMC3, ZRT3, SFK1, PTM1, LAC1, AUR1, GMH1, MMP1, POM33, SMF3, EMA19, ERG3, PER33, SND2, EMP70, ZRT2, YLR140W, ASP3-1, ASP3-2, ASP3-3, YLR159W, ASP3-4,
YLR161W, CSC1, ARV1, RSO55, YLR297W, EXG1, JIP3, MID2, ELO3, YLR374C, STP3, SEC61, CCW14, SKI2, INA1, PUN1, YLR415C, YLR416C, TDA5, CAR2, GAB1, COS3, PHO84, SPC2, SUR7,
OST6, YML018C, PLB2, ANY1, SEC59, PEX9, MSS1, RCH1, TVP18, VBA1, YMR103C, YPK2, PKR1, NDE1, LDO45, SWP1, YMR155W, FMP42, ZRC1, SCS7, GOT1, PRC1, LIP1, COS1, PFA3,
BXI1, CAF40, BOR1, LYP1, YIF1, ALG9, YNL143C, YNL115C, SUN4, AQR1, YNL057W, YNL033W, PHO91, ARE2, YNR021W, ALG12, YNR061C, YNR066C, ENB1, BSC6, VPS68, SMF1, MCH4, YOL107W, IZH4,
YPQ1, ATG34, DSC2, GAS5, TAT2, COQ10, PFA4, IZH2, ALG6, ERP4, YOR019W, YOR024W, ALG8, ATX2, YOR082C, OST3, YVC1, ECM3, MCP1, IRC13, VPH1, MCH5, DGK1, COT1, FRE5,
RBD2, HUT1, VMA11, YPL216W, PEP4, SPO19, SEC62, SSU1, YDC1, ISM1, CIP1, NCR1, CIT3, YOP1, FUN26, SPO7, PHO11, ALG3, FUI1, GPI18, YRO2, ALG14, LOH1

Microarray analysis - WT vs TF Deletion (indirect evidence; Reimand 2010, PMID 20385592). Strain BY4741; S288C; R1158. Condition: Standard YPD conditions Dataset ewxtracted from The Longhorn Array Database (LAD). Transcription factor gene deletion. Genes positively regulated (77):
CKS1, YCR018C-A, YCR099C, RRI1, RDI1, PPH21, PCL2, GET3, RPL13A, YDR034C-A, AIM7, RAD55, KIN1, YDR209C, CPP2, GLO2, YDR340W, SMB1, ISD11, YCK3, YER138W-A, RTR1, RPH1, MIL1, QCR6,
RPS26A, ITC1, YGK1, USE1, YGR079W, NNF2, YGR122C-A, YGR228W, RPS20, ARG4, CUP1-1, CUP1-2, YCK1, YHR145C, DBP8, RPN10, YIL060W, RPL34B, GZF3, URA1, YKL111C, NUP100, VPS1, HIF1, MLO50,
GIS3, ICT1, HAP1, YLR269C, YLR334C, SST2, YMR046W-A, YMR158C-A, CLN1, DML1, YNL303W, YOL106W, YOL013W-A, HIR2, YOR203W, SCP1, SAM4, SWI1, YPR002C-A, YBL107W-A, PSF2, YDR365W-B, YIL080W, LYS21, YLR035C-A,
YPL257W-B, YBR012W-B
